Reaction: H+ + NADPH + L-Ribulose <-> NADP+ + Ribitol (SABIO-RK)
MetaNetX Reaction: MNXR172772

Caenorhabditis elegans: L-xylulose reductase (EC 1.1.1.10), dhs-21 (Q21929). Source: DHS-21, a dicarbonyl/L-xylulose reductase (DCXR) ortholog, regulates longevity and reproduction in Caenorhabditis elegans (PMID 21477590).
  - NADPH + L-Ribulose + H+ => NADP+ + Ribitol; recombinant; pH 7; Km(L-Ribulose) 0.00018 M, kcat 0.49 s^-1, concentration(L-Ribulose) 2e-05 to 0.008 M, kcat/Km(L-Ribulose) 360 M^-1 s^-1, concentration(NADPH) 0.0001 M